Slc22a7 (MGI:MGI:1859559)
Organism: Mus musculus
Type: Gene Ontology causal activity model

Annotated activities:
- Slc22a7 acts causally upstream of or within transmembrane transport [PMID 10751225]
- Slc22a7 has transmembrane transporter activity [PMID 10751225]
Other statements:
- Slc22a7 (located in plasma membrane) [PMID 10751225]